Relations of Homo sapiens SNORD50B in Comparative Toxicogenomics Database, through Pathway Commons

SNORD50B is affected by (-)-epigallocatechin 3-gallate [PMID 22079256]; Dasatinib [PMID 20579391]; Resveratrol [PMID 23557933]; aflatoxin B1 [PMID 27153756]; bisphenol A [PMID 29275510]; cadmium dichloride [PMID 26314618]; potassium chromate [PMID 22079256].